GPX8 (Homo sapiens): relations recorded in HumanCyc
These relations were computed from reaction records, so a cited paper may support only one of the underlying steps.

GPX8 catalyses a step that follows the step catalysed by ACOX1 [PMID 17458872]; ACOX2 [PMID 8387517]; ACOX3; AOC1 [PMID 8144586]; AOC2 [PMID 19588076]; AOC3 [PMID 8920635, 19588076]; AOX1 [PMID 43154, 11050152, 14709625]; BZW1; CYBB; DAO [PMID 16616139]; DUOX1; DUOX2; ERO1A [PMID 11707280]; ERO1B [PMID 11707280, 11707400, 16407158, 20308425, 21091435, 21145486 and 3 more]; ESD [PMID 4436331]; ETHE1 [PMID 19136963, 23144459]; GFER; GSS [PMID 7646467]; HAGH; HAO1; HAO2; IL4I1; LOX; LOXL1; LOXL2.
GPX8 catalyses a step that follows the step catalysed by LOXL3 [PMID 28065600]; LOXL4; MAOA [PMID 3996536, 4156831, 11134050, 11812236]; MAOB [PMID 3996536, 4156831, 11134050, 16402116]; N6AMT1 [PMID 21193388]; NOX1; NOX3; NOX4; NOX5; PAOX; PCYOX1; PIPOX [PMID 10642506, 10772957]; PNPO [PMID 12824491]; PPOX [PMID 8771201]; QSOX1; QSOX2; RNLS [PMID 25531177]; SMOX [PMID 12141946, 12727196]; SUOX [PMID 956383]; TRMT112 [PMID 21193388]; TST [PMID 25225291]; XDH [PMID 6094556].